MNXR156260: CDP-ethanolamine: diacylglycerol ethanolamine phosphotransferase (18:1(9Z)/14:0)

Reaction: 1,2-Diacyl-sn-glycerol(18:1(9Z)/14:0) + CDP-ethanolamine = Phosphatidylethanolamine(18:1(9Z)/14:0) + CMP
Not balanced or not checked.
Compounds:
- 1,2-Diacyl-sn-glycerol(18:1(9Z)/14:0) (MNXM1091541; biggM:12dgr1819Z140)
- CDP-ethanolamine (MNXM1103456; chebi:57876), C11H19N4O11P2, charge -1, SMILES NC1=NC(=O)N([C@@H]2O[C@H](COP(=O)([O-])OP(=O)([O-])OCC[NH3+])[C@@H](O)[C@H]2O)C=C1
- Phosphatidylethanolamine(18:1(9Z)/14:0) (MNXM1093875; biggM:pe1819Z140)
- CMP (MNXM1103302; chebi:60377), C9H12N3O8P, charge -2, SMILES NC1=NC(=O)N([C@@H]2O[C@H](COP(=O)([O-])[O-])[C@@H](O)[C@H]2O)C=C1

The same reaction in each source database:
- BiGG ETHAPT_OLE_MYRS_c (CDP-ethanolamine: diacylglycerol ethanolamine phosphotransferase (18:1(9Z)/14:0)): CMP C9H12N3O8P + H+ + Phosphatidylethanolamine(18:1(9Z)/14:0) = CDPethanolamine C11H19N4O11P2 + 1,2-Diacyl-sn-glycerol(18:1(9Z)/14:0)
